Organism: Homo sapiens

Steps, following the curated links (steps without a link are placed after those that make their inputs):

Reaction 1: proHPSE binds SDC1
proHPSE, heparanase secreted from the cell in an inactive form, binds heparan sulfate-conjugated syndecan 1 (HS(6)-SDC1) associated with the plasma membrane (Levy-Adam et al. 2010; Shteingauz et al. 2014).
HS(6)-SDC1 [plasma membrane] + proHPSE [extracellular region] → proHPSE:SDC1 [plasma membrane]
Where:
  HS(6)-SDC1: with O-xylosyl-L-serine
  proHPSE:SDC1 = complex of proHPSE, HS(6)-SDC1
PMID: 20576607, 24788042
Follows, from another pathway: Some HSPGs are secreted to the plasma membrane
Leads to: step 2

Reaction 2: proHPSE:SDC1 is delivered to lysosomes
The proHPSE:syndecan1 complex associated with the plasma membrane is internalized by clathrin-dependent endocytosis) and delivered to lysosomes (Shteingauz et al. 2014).
proHPSE:SDC1 [plasma membrane] → proHPSE:SDC1 [lysosomal lumen]
PMID: 24788042
Leads to: step 3

Reaction 3: proHPSE dissociates from HS(6)-SDC1
The molecular mechanism underlying internalization of the proheparanase-syndecan complex, leading to heparanase processing and activation, is incompletely understood but is likely to include dissociation of the proheparanase:syndecan 1 complex, possibly caused by the low pH of the lysosome lumen (Shteingauz et al., 2014).
proHPSE:SDC1 → proHPSE + HS(6)-SDC1
Takes place in: lysosomal lumen
PMID: 24788042
Leads to: step 4, step 6

Reaction 4: CTSL1 cleaves proHPSE
The latent precursor form of heparanase (proHPSE) is hydrolyzed by cathepsin L (CTSL1) in the lysosomal lumen into four fragments, two of which associate to form active heparanase dimer (Abboud-Jarrous et al. 2008).
proHPSE → HPSE dimer
Takes place in: lysosomal lumen
Catalyst: CTSL1(114-288), cysteine-type endopeptidase activity (EC 3.4.22.-)
Where:
  HPSE dimer = complex of HPSE(36-109), HPSE(158-543)
PMID: 18450756
Leads to: step 6

Reaction 5: HS-GAGs translocate to the lysosome for degradation
As part of the natural turnover of GAGs, extracellular HSPGs are endocytosed to the lysosome to be degraded (Winchester 2005). Studies of cultured cells suggest that heparanase-2 HPSE2 may block targeting of HPSE and HS-proteoglycan to lysosomes (Levy-Adam et al. 2010).
HS/HPIN-PGs [plasma membrane] → HS/HPIN-PGs [lysosomal lumen]
Negative regulators: HPSE2:HS/HPIN-PGs [plasma membrane]
Where:
  HS/HPIN-PGs = any of HS(6)-AGRN, HS(6)-GPC1, HS(6)-GPC2, HS(6)-GPC3, HS(6)-GPC4, HS(6)-GPC5, HS(6)-GPC6, HS(6)-HSPG2, HS(6)-SDC1, HS(6)-SDC2, HS(6)-SDC3, HS(6)-SDC4
  HS(6)-AGRN: with O-xylosyl-L-serine
  HS(6)-GPC1: with O-xylosyl-L-serine
  HS(6)-GPC2: with O-xylosyl-L-serine
  HS(6)-GPC3: with O-xylosyl-L-serine
  HS(6)-GPC4: with O-xylosyl-L-serine
  HS(6)-GPC5: with O-xylosyl-L-serine
  HS(6)-GPC6: with O-xylosyl-L-serine
  HS(6)-HSPG2: with O-xylosyl-L-serine
  HS(6)-SDC2: with O-xylosyl-L-serine
  HS(6)-SDC3: with O-xylosyl-L-serine
  HS(6)-SDC4: with O-xylosyl-L-serine
  HPSE2:HS/HPIN-PGs = complex of HS/HPIN-PGs, HPSE2(1-592)
PMID: 20576607, 15647514
Follows, from another pathway: Some HSPGs are secreted to the plasma membrane
Leads to: step 6

Reaction 6: Heparanase (HPSE) cleaves heparan sulfate from its proteoglycan (lysosome)
Heparanase (HPSE) is an endoglycosidase that cleaves heparan sulfate (HS) chains from its HS proteoglycan (HSPG), by selectively cleaving the linkage between a glucuronic acid (GlcA) unit and an N-sulfo glucosamine unit (GlcNACS, Toyoshima & Nakajima 1999; Okada et al. 2002). We show the cleavage of the -GlcNAcS-GlcA- bond nearest to the protein, leaving the tetrasaccharide GlcA-Gal-Gal-Xyl linker attached to the core protein. The formation of a heterodimer of 8kDa and 50kDa subunits cleaved from the 65kDa form is required for enzyme activity (Levy-Adam et al. 2003) and this proteolytic cleavage occurs in the lysosome (Goldshmidt et al. 2002). Acidic conditions within the lysosome optimises HPSE activity.
H2O [lysosomal lumen] + HS/HPIN-PGs [lysosomal lumen] → GlcA-Gal-Gal-Xyl-HS proteins [Golgi lumen] + Heparan sulfate chain(1) [lysosomal lumen]
Catalyst: HPSE dimer [lysosomal lumen], heparanase activity (EC 3.2.1.166)
Where:
  GlcA-Gal-Gal-Xyl-HS proteins = any of GlcA-Gal-Gal-Xyl-AGRN, GlcA-Gal-Gal-Xyl-GPC1, GlcA-Gal-Gal-Xyl-GPC2, GlcA-Gal-Gal-Xyl-GPC3, GlcA-Gal-Gal-Xyl-GPC4, GlcA-Gal-Gal-Xyl-GPC5, GlcA-Gal-Gal-Xyl-GPC6, GlcA-Gal-Gal-Xyl-HSPG2, GlcA-Gal-Gal-Xyl-SDC1, GlcA-Gal-Gal-Xyl-SDC2, GlcA-Gal-Gal-Xyl-SDC3, GlcA-Gal-Gal-Xyl-SDC4
  GlcA-Gal-Gal-Xyl-AGRN: with O-xylosyl-L-serine
  GlcA-Gal-Gal-Xyl-GPC1: with O-xylosyl-L-serine
  GlcA-Gal-Gal-Xyl-GPC2: with O-xylosyl-L-serine
  GlcA-Gal-Gal-Xyl-GPC3: with O-xylosyl-L-serine
  GlcA-Gal-Gal-Xyl-GPC4: with O-xylosyl-L-serine
  GlcA-Gal-Gal-Xyl-GPC5: with O-xylosyl-L-serine
  GlcA-Gal-Gal-Xyl-GPC6: with O-xylosyl-L-serine
  GlcA-Gal-Gal-Xyl-HSPG2: with O-xylosyl-L-serine
  GlcA-Gal-Gal-Xyl-SDC1: with O-xylosyl-L-serine
  GlcA-Gal-Gal-Xyl-SDC2: with O-xylosyl-L-serine
  GlcA-Gal-Gal-Xyl-SDC3: with O-xylosyl-L-serine
  GlcA-Gal-Gal-Xyl-SDC4: with O-xylosyl-L-serine
  Heparan sulfate chain(1) = beta-D-IdoA-(1->4)-alpha-D-GlcNS6S-(1->4)-beta-D-IdoA2S-(1->4)-alpha-D-GlcNS3S-(1->4)-beta-D-GlcA-(1->3)-beta-D-Gal-(1->3)-beta-D-Gal-(1->4)-beta-D-Xyl(8-)
PMID: 10446189, 12441129, 12213822, 12927802
Leads to: step 7

Reaction 7: IDUA cleaves iduronate from HS chain
The lysosomal enzyme alpha-L-iduronidase (IDUA) cleaves the terminal L-iduronic acid residue from either heparan sulfate or dermatan sulfate chains of proteoglycans (Scott et al. 1991). Defects in IDUA are the cause of mucopolysaccharidosis type IH (MPS IH, Hurler syndrome, MIM:607014), mucopolysaccharidosis IH/S (MPSIH/S, HurlerScheie syndrome, MIM:607015) and mucopolysaccharidosis type IS (MPSIS, Scheie syndrome, MIM:607016) (LeeChen et al. 1999). The exact details of how free iduronic acid is further processed in lysosomes remain unclear and need further research.
H2O + Heparan sulfate chain(1) → Heparan sulfate chain(2) + L-Iduronic acid
Takes place in: lysosomal lumen
Catalyst: IDUA, L-iduronidase activity (EC 3.2.1.76)
Where:
  Heparan sulfate chain(2) = alpha-D-GlcNS6S-(1->4)-beta-D-IdoA2S-(1->4)-alpha-D-GlcNS3S-(1->4)-beta-D-GlcA-(1->3)-beta-D-Gal-(1->3)-beta-D-Gal-(1->4)-beta-D-Xyl-yl group
  L-Iduronic acid = aldehydo-L-iduronate
PMID: 10466419, 1946389
Leads to: step 8

Reaction 8: SGSH hydrolyses Heparan sulfate chain(2)
N-sulphoglucosamine sulphohydrolase (SGSH) hydrolyses the sulfate group from the terminal N-sulphoglucosamine residue of heparan sulfate (Scott et al. 1995). Defects in SGSH cause mucopolysaccharidosis type IIIA (MPSIIIA, MIM:252900), also called Sanfilippo syndrome A (Weber et al. 1997).
2 H2O + Heparan sulfate chain(2) → Heparan sulfate chain(3) + 2 SO4(2-)
Takes place in: lysosomal lumen
Catalyst: SGSH:Ca2+, N-sulfoglucosamine sulfohydrolase activity (EC 3.10.1.1)
Where:
  Heparan sulfate chain(3) = alpha-D-GlcN-(1->4)-beta-D-IdoA2S-(1->4)-alpha-D-GlcNS3S-(1->4)-beta-D-GlcA-(1->3)-beta-D-Gal-(1->3)-beta-D-Gal-(1->4)-beta-D-Xyl-yl group
  SO4(2-) = sulfate
  SGSH:Ca2+ = complex of SGSH, Ca2+
PMID: 7493035, 9285796
Leads to: step 9

Reaction 9: HGSNAT oligomer acetylates Heparan sulfate chain(3)
Heparan-alpha-glucosaminide N-acetyltransferase (HGSNAT) acetylates the non-reducing terminal alpha-glucosamine residue of heparan sulfate. This is a critical reaction for the degradation of heparan sulfate because there is no enzyme that can act on the unacetylated glucosamine molecule. The mechanism by which HGSNAT uses cytosolic acetyl-CoA to transfer the acetyl group to the lysosomal luminal substrate is unknown (Fan et al. 2006). A catalytically inactive 77kDa precursor is transported to the lysosome and is cleaved into a 29kDa N-terminal alpha-chain and a 48kDa C-terminal beta-chain, which are assembled into active 440kDa oligomers in the lysosomal membrane (Durand et al. 2010). Defects in HGSNAT cause mucopolysaccharidosis type IIIC (MPSIIIC, MIM:252930), also called Sanfilippo C syndrome (Fan et al. 2006, Hrebicek et al. 2006).
Ac-CoA [cytosol] + Heparan sulfate chain(3) [lysosomal lumen] → Heparan sulfate chain(4) [lysosomal lumen] + CoA-SH [cytosol] + H+ [lysosomal lumen]
Catalyst: HGSNAT oligomer [lysosomal membrane], heparan-alpha-glucosaminide N-acetyltransferase activity (EC 2.3.1.78)
Where:
  Ac-CoA = acetyl-CoA(4-)
  Heparan sulfate chain(4) = alpha-D-GlcNAc-(1->4)-beta-D-IdoA2S-(1->4)-alpha-D-GlcNS3S-(1->4)-beta-D-GlcA-(1->3)-beta-D-Gal-(1->3)-beta-D-Gal-(1->4)-beta-D-Xyl-yl group
  CoA-SH = coenzyme A(4-)
PMID: 20650889, 16960811, 17033958
Leads to: step 10

Reaction 10: NAGLU hydrolyses Heparan sulfate chain(4)
Alpha-N-acetylglucosaminidase (NAGLU) hydrolyses the non-reducing, terminal N-acetyl-D-glucosamine residue from heparan sulfate. The active form of the enzyme (77kDa) is derived from a 82kDa precursor (Weber et al. 1996). Defects in NAGLU cause of mucopolysaccharidosis type IIIB (MPSIIIB, MIM:252920) also known as Sanfilippo syndrome type B (Beesley et al. 2005).
Heparan sulfate chain(4) + H2O → IdoA2S-GlcNS3S- group + GlcNAc
Takes place in: lysosomal lumen
Catalyst: NAGLU(59-743), alpha-N-acetylglucosaminidase activity (EC 3.2.1.50)
Where:
  IdoA2S-GlcNS3S- group = beta-D-IdoA2S-(1->4)-alpha-D-GlcNS3S-(1->4)-beta-D-GlcA-(1->3)-beta-D-Gal-(1->3)-beta-D-Gal-(1->4)-beta-D-Xyl-yl group
  GlcNAc = aldehydo-N-acetyl-D-glucosamine
PMID: 16151907, 8776591
Leads to: step 11

Reaction 11: IDS hydrolyses Heparan sulfate chain(5)
Iduronate-2-sulfatase (IDS) hydrolyses 2-sulfate groups from L-iduronate 2-sulfate units of heparan sulfate. Defects in IDS are the cause of mucopolysaccharidosis type II (MPSII, MIM:309900), also called Hunter syndrome (Wilson et al. 1990).
H2O + IdoA2S-GlcNS3S- group → IdoA-GlcNS3S- group + SO4(2-)
Takes place in: lysosomal lumen
Catalyst: IDS dimer, iduronate-2-sulfatase activity (EC 3.1.6.13)
Where:
  IdoA-GlcNS3S- group = beta-D-IdoA-(1->4)-alpha-D-GlcNS3S-(1->4)-beta-D-GlcA-(1->3)-beta-D-Gal-(1->3)-beta-D-Gal-(1->4)-beta-D-Xyl-yl group
  IDS dimer = complex of 2 Ca2+, IDS(456-550), IDS(34-455)
PMID: 2122463
Leads to: step 12

Reaction 12: IDUA hydrolyses Heparan sulfate chain(6)
The lysosomal enzyme alpha-L-iduronidase (IDUA) cleaves the terminal L-iduronic acid residue from either heparan sulfate or dermatan sulfate chains of proteoglycans (Scott et al. 1991). Defects in IDUA are the cause of mucopolysaccharidosis type IH (MPS IH, Hurler syndrome, MIM:607014), mucopolysaccharidosis IH/S (MPSIH/S, HurlerScheie syndrome, MIM:607015) and mucopolysaccharidosis type IS (MPSIS, Scheie syndrome, MIM:607016) (LeeChen et al. 1999). The exact details of how free iduronic acid is further processed in lysosomes remain unclear and need further research.
H2O + IdoA-GlcNS3S- group → GlcNS3S- group + L-Iduronic acid
Takes place in: lysosomal lumen
Catalyst: IDUA, L-iduronidase activity (EC 3.2.1.76)
Where:
  GlcNS3S- group = alpha-D-GlcNS3S-(1->4)-beta-D-GlcA-(1->3)-beta-D-Gal-(1->3)-beta-D-Gal-(1->4)-beta-D-Xyl-yl group
PMID: 10466419, 1946389
Leads to: step 13

Reaction 13: SGSH hydrolyses Heparan sulfate chain(7)
N-sulphoglucosamine sulphohydrolase (SGSH) hydrolyses the sulfate group from the terminal N-sulphoglucosamine residue of heparan sulfate (Scott et al. 1995). Defects in SGSH cause mucopolysaccharidosis type IIIA (MPSIIIA, MIM:252900), also called Sanfilippo syndrome A (Weber et al. 1997).
2 H2O + GlcNS3S- group → GlcN- group + 2 SO4(2-)
Takes place in: lysosomal lumen
Catalyst: SGSH:Ca2+, N-sulfoglucosamine sulfohydrolase activity (EC 3.10.1.1)
Where:
  GlcN- group = alpha-D-GlcN-(1->4)-beta-D-GlcA-(1->3)-beta-D-Gal-(1->3)-beta-D-Gal-(1->4)-beta-D-Xyl-yl group
PMID: 7493035, 9285796
Leads to: step 14

Reaction 14: HGSNAT oligomer acetylates Heparan chain(1)
Heparan-alpha-glucosaminide N-acetyltransferase (HGSNAT) acetylates another non-reducing terminal alpha-glucosamine residue of heparan sulfate. This is a critical reaction for the degradation of heparan sulfate because there is no enzyme that can act on the unacetylated glucosamine molecule. The mechanism by which HGSNAT uses cytosolic acetyl-CoA to transfer the acetyl group to the lysosomal luminal substrate is unknown (Fan et al. 2006). A catalytically inactive 77kDa precursor is transported to the lysosome and is cleaved into a 29kDa N-terminal alpha-chain and a 48kDa C-terminal beta-chain, which are assembled into active 440kDa oligomers in the lysosomal membrane (Durand et al. 2010). Defects in HGSNAT cause mucopolysaccharidosis type IIIC (MPSIIIC, MIM:252930), also called Sanfilippo C syndrome (Fan et al. 2006, Hrebicek et al. 2006).
Ac-CoA [cytosol] + GlcN- group [lysosomal lumen] → CoA-SH [cytosol] + H+ [lysosomal lumen] + GlcNAc- group [lysosomal lumen]
Catalyst: HGSNAT oligomer [lysosomal membrane], heparan-alpha-glucosaminide N-acetyltransferase activity (EC 2.3.1.78)
Where:
  GlcNAc- group = alpha-D-GlcNAc-(1->4)-beta-D-GlcA-(1->3)-beta-D-Gal-(1->3)-beta-D-Gal-(1->4)-beta-D-Xyl(1-)
PMID: 20650889, 16960811, 17033958
Leads to: step 15

Reaction 15: NAGLU hydrolyses heparan chain(2)
Alpha-N-acetylglucosaminidase (NAGLU) also hydrolyses another non-reducing, terminal N-acetyl-D-glucosamine residue from heparan sulfate. The active form of the enzyme (77kDa) is derived from an 82kDa precursor (Weber et al. 1996). Defects in NAGLU cause Mucopolysaccharidosis type IIIB (MPSIIIB, MIM:252920), also known as Sanfilippo syndrome type B (Beesley et al. 2005).
H2O + GlcNAc- group → GlcNAc + -R
Takes place in: lysosomal lumen
Catalyst: NAGLU(59-743), alpha-N-acetylglucosaminidase activity (EC 3.2.1.50)
Where:
  -R = group
PMID: 16151907, 8776591
Leads on, in another pathway, to: GUSB tetramer hydrolyses CS/HS precursor

Reaction 16: Heparanase 2 (HPSE2) binds heparan sulfate proteoglycans
Heparanase 2 (HPSE2) (McKenzie et al. 2000) is a membrane-bound protein with ~40% sequence similarity to heparanase (HPSE). While HPSE2 binds HS proteoglycans strongly, it has no endoglycosidase activity and cannot cleave heparan sulfate (HS) from HS proteoglycan. Studies of cultured cells suggest that HPSE2 may also block targeting of HPSE and HS-proteoglycan to lysosomes (Levy-Adam et al. 2010). Defects in HPSE2 are the cause of urofacial syndrome (UFS) (MIM:236730) (Daly et al. 2010, Pang et al. 2010).
HS/HPIN-PGs + HPSE2(1-592) → HPSE2:HS/HPIN-PGs
Takes place in: plasma membrane
Catalyst: HPSE2(1-592), protein sequestering activity
PMID: 20560210, 20576607, 20560209, 11027606
Follows, from another pathway: Some HSPGs are secreted to the plasma membrane

Participating genes (19): AGRN, CTSL, GPC1, GPC2, GPC3, GPC4, GPC5, GPC6, HPSE, HPSE2, HSPG2, IDS, IDUA, NAGLU, SDC1, SDC2, SDC3, SDC4, SGSH

Name of the pathway: HS-GAG degradation
Reactome R-HSA-2024096; GO: heparan sulfate proteoglycan catabolic process (GO:0030200)

Parent pathway: Heparan sulfate/heparin (HS-GAG) metabolism

Lysosomal degradation of glycoproteins is part of the cellular homeostasis of glycosylation (Winchester 2005). The steps outlined below describe the cleavage of heparan sulfate/heparin from heparan sulfate proteoglycans (HSPGs) and its degradation. Complete degradation of glycoproteins is required to avoid build up of glycosaminoglycan fragments which can cause lysosomal storage diseases. The proteolysis of the core protein of the glycoprotein is not shown here.
PMID: 15647514